One subsystem of iCstr1197FB23 (BioModels MODEL2304270003), a genome-scale metabolic model of Corynebacterium striatum: 6 reactions and 2 genes.

reaction | equation | compartment | EC | gene rule | PMID
3-(3-hydroxy-phenyl)propionate hydroxylase | 3-(3-hydroxy-phenyl)propionate + H+ + NADH + O2 → 3-(2,3-Dihydroxyphenyl)propanoate + H2O + NAD+ | default | 1.14.13.127 | I6J27_03445 | -
2,3-dihydroxypheylpropionate 1,2-dioxygenase | 3-(2,3-Dihydroxyphenyl)propanoate + O2 → H+ + 2-Hydroxy-6-oxonona-2,4-diene-1,9-dioate | default | 1.13.11.16 | - | -
3 4 dihydroxyphenylacetate 2 3 dioxygenase | 3-4-Dihydroxyphenylacetate + O2 → 2-Hydroxy-5-carboxymethylmuconate-Semialdehyde + H+ | default | 1.13.11.15 | - | -
4 carboxy 2 hydroxymuconate 6 semialdehyde dehydrogenase | 2-Hydroxy-5-carboxymethylmuconate-Semialdehyde + H2O + NAD+ → 5-Carboxymethyl-2-hydroxymuconate + 2 H+ + NADH | default | 1.1.1.312, 1.2.1.60 | I6J27_03465 | -
5 carboxymethyl 2 hydroxymuconate delta isomerase | 5-Carboxymethyl-2-hydroxymuconate → 5-Carboxy-2-oxohept-3-enedioate | default | 5.3.3.10 | - | -
4-hydroxy-2-oxopentanoate aldolase | 4-Hydroxy-2-oxopentanoate → Acetaldehyde + Pyruvate | default | 4.1.2.n4, 4.1.3.39 | - | -

Genes: I6J27_03445, I6J27_03465

Subsystem: Degradation of aromatic compounds